Pathway: L-tryptophan biosynthesis
Organism: Azoarcus olearius

Class: Amino-acid biosynthesis

Sub-pathway: L-tryptophan from chorismate
Step 2 of 5: Anthranilate phosphoribosyltransferase, gene trpD (azo3323), UniProt A1KAT3, EC 2.4.2.18
  N-(5-phospho-beta-D-ribosyl)anthranilate + diphosphate = 5-phospho-alpha-D-ribose 1-diphosphate + anthranilate [RHEA:11768]
  Cofactors: Mg(2+)
  Evidence for the pathway: by sequence model
Step 4 of 5: Indole-3-glycerol phosphate synthase, gene trpC (azo3322), UniProt A1KAT2, EC 4.1.1.48
  1-(2-carboxyphenylamino)-1-deoxy-D-ribulose 5-phosphate + H(+) = (1S,2R)-1-C-(indol-3-yl)glycerol 3-phosphate + CO2 + H2O [RHEA:23476]
  Evidence for the pathway: by sequence model
Step 5 of 5: Tryptophan synthase alpha chain, gene trpA (azo1048), UniProt A1K4B0, EC 4.2.1.20
  (1S,2R)-1-C-(indol-3-yl)glycerol 3-phosphate + L-serine = D-glyceraldehyde 3-phosphate + L-tryptophan + H2O [RHEA:10532]
  Evidence for the pathway: by sequence model
